Kinetic measurements of one enzymatic reaction
Solanum lycopersicum: thioredoxin-disulfide reductase (EC 1.8.1.9). Source: Isolation and characterization of thioredoxin and NADPH- dependent thioredoxin reductase from tomato (Solanum lycopersicum) (PMID 22027005).
  - forward direction; tissue leaf; rate law Michaelis-Menten; recombinant; 23 °C; Km(Reduced thioredoxin) 6.7e-06 M, concentration(Insulin) 0.00013 M, concentration(Reduced thioredoxin) 0 to 9e-06 M

Reaction: Reduced thioredoxin + Insulin <-> Oxidized thioredoxin + Insulin dithiol (SABIO-RK)